1,2-Dihydrosantonin (cpd01787) in ModelSEED biochemistry

formula C15H20O3, charge 0, mass 248.0; SMILES CC1=C2[C@H]3OC(=O)[C@@H](C)[C@@H]3CC[C@@]2(C)CCC1=O; InChIKey TYHGCPJCCQBRMP-BOCCBSBMSA-N

Synonyms: (+)-1,2-dihydro-alpha-santonin; (+)-dihydro-alpha-santonin; (3S,3aS,5aS,9bS)-3,5a,9-trimethyl-3a,5,5a,6,7,9b-hexahydronaphtho[1,2-b]furan-2,8(3H,4H)-dione; 1,2-Dihydro-alpha-santonin; 1,2-dihydro-alpha-santonin; dihydrosantonin

KEGG C02771; MetaCyc 12-DIHYDROSANTONIN; ChEBI 16850

Consumed in:
- NAD + 1,2-Dihydrosantonin <=> NADH + H+ + alpha-Santonin (rxn02738, EC 1.3.1.47)
- NADP + 1,2-Dihydrosantonin <=> NADPH + H+ + alpha-Santonin (rxn02739, EC 1.3.1.47)
- 1,2-Dihydrosantonin + NAD-P-OR-NOP <=> H+ + alpha-Santonin + NADH-P-OR-NOP (rxn19148, EC 1.3.1.47)